Subunit: MLEC
Organism: Homo sapiens

Complexes listed under this subunit:
- MLEC x2 [PDB; PDB:9ila, PDB:9ikp, PDB:9il3, PDB:9ilf]